# HrcA regulon

Organism: Chlorobaculum parvum NCIB 8327
Source: RegPrecise 3
Regulator type: Transcription factor
Regulation mode: repressor
Size: 2 genes in 1 operons
Method: comparative genomics reconstruction; positions are relative to the first gene's start codon

Regulated operons:
Operon groS-groL
  Site: TTAGCACTCTCGTTAGGTGAGTGCTAA at -115 (score 7.7)
  groS (Cpar_1367): Heat shock protein 60 family co-chaperone GroES
  groL (Cpar_1366): Heat shock protein 60 family chaperone GroEL

Biological process: Heat shock response
Effector: Heat shock
Regulator family: HrcA
Regulator locus tag: Cpar_1575
Regulog: HrcA - Chlorobiales
